AfrR regulon
Sinorhizobium meliloti 1021, RegPrecise 3

Biological process: 1,5-Anhydro-d-Fructose utilization
Regulator family: LacI
Regulator locus tag: SMc04401
Regulog: AfrR - Rhizobiales
Regulator type: Transcription factor
Regulation mode: repressor
Size: 12 genes in 2 operons
Method: comparative genomics reconstruction; positions are relative to the first gene's start codon

Regulated operons:
Operon afrR-afr-ydiF-crt-aldh-SMc04396-SMc04395-SMc04394-SMc04393-SMc04392-fabG
  Sites: AATTTAGATCGTTCCAAATT at -261 (score 6); AAATTGGAACGTTCCAATTA at -57 (score 6.3)
  afrR (SMc04401): Transcriptional regulator for 1,5-Anhydro-d-Fructose utilization, LacI family
  afr (SMc04400): 1,5-anhydro-D-fructose reductase EC=1.1.1.292
  ydiF (SMc04399): putative CoA-transferase
  crt (SMc04398): putative enoyl-CoA hydratase
  aldh (SMc04397): putative aldehyde dehydrogenase
  SMc04396: Sugar ABC transporter, substrate-binding protein
  SMc04395: Sugar ABC transporter, inner membrane protein
  SMc04394: Sugar ABC transporter, inner membrane protein
  SMc04393: Sugar ABC transporter, ATP-binding protein
  SMc04392: Glucose-methanol-choline (GMC) oxidoreductase:NAD binding site
  fabG (SMc04391): putative oxidoreductase
Operon PF06187
  Sites: TAATTGGAACGTTCCAATTT at -260 (score 6.3); AATTTGGAACGATCTAAATT at -56 (score 6)
  PF06187 (SMc04402): Protein of unknown function DUF993
